Tom1l2: innate immunity interactions
Curated in InnateDB. Organism: Mus musculus.

- Stat4 interacts with Tom1l2 (transcriptional regulation; Tom1l2 dna). chromatin immunoprecipitation array, CD4-positive helper T cell, PMID 19710469